Organism: Mus musculus
Source: CORUM
Purification: coimmunoprecipitation
Reference: PMID 9218590

Subunits (1):
- Cd3e (CD3 antigen, epsilon polypeptide): T-cell surface glycoprotein CD3 epsilon chain

Complex: Cd3e homodimer complex
Functions: intracellular protein transport; protein targeting; protein transport; plasma membrane
